Reaction: primary fluorescent chlorophyll catabolite (MNXM1108265) + 2 an oxidized ferredoxin [iron-sulfur] cluster (MNXM178) = 2 a reduced ferredoxin [iron-sulfur] cluster (MNXM169) + 2 H(+) (MNXM1) + red chlorophyll catabolite (MNXM736917)
Mass and charge balanced.

The same reaction in each source database:
- MetaCyc: primary fluorescent chlorophyll catabolite + 2 an oxidized ferredoxin [iron-sulfur] cluster <= red chlorophyll catabolite + 2 a reduced ferredoxin [iron-sulfur] cluster + 2 H+

Names: red chlorophyll catabolite reductase
EC numbers: 1.3.7.12 (red chlorophyll catabolite reductase)
Source identifiers: MetaCyc RXN-7741
MetaNetX MNXR150485
